Curated chemical-gene interactions, Comparative Toxicogenomics Database
Organism: Meriones unguiculatus

The compound results in increased expression of protein:
- ACTA2, AR, ESR1 (PMID 31454150)

Effects on cell and tissue processes:
- the compound results in increased smooth muscle hyperplasia, in Prostate, Muscle, Smooth (PMID 31454150)
- the compound affects testosterone biosynthetic process, in Serum (PMID 31454150)
- [the compound affects testosterone biosynthetic process] which results in decreased abundance of Testosterone, in Serum (PMID 31454150)

Compound: Finasteride (MeSH D018120)
